MNXR143803: thioglucosidase

Reaction: D-glucose + 2-butenyl-thiohydroximate-O-sulfate = gluconapin + H2O
Mass and charge balanced.
Compounds:
- D-glucose (MNXM1364061; chebi:4167), C6H12O6, charge 0, SMILES OC[C@H]1OC(O)[C@H](O)[C@@H](O)[C@@H]1O
- 2-butenyl-thiohydroximate-O-sulfate (MNXM14528; metacycM:CPD-12140), C5H8NO4S2, charge -1, SMILES C=CCC/C(S)=N/OS(=O)(=O)[O-]
- gluconapin (MNXM740886; chebi:5411), C11H18NO9S2, charge -1, SMILES C=CCC/C(=N/OS(=O)(=O)[O-])S[C@@H]1O[C@H](CO)[C@@H](O)[C@H](O)[C@H]1O
- H2O (WATER; mnx:WATER), H2O, charge 0, SMILES [H]O[H]
EC numbers: 3.2.1.147 (thioglucosidase)

The same reaction in each source database:
- MetaCyc RXN-11182: gluconapin + H2O => 2-butenyl-thiohydroximate-O-sulfate + D-glucopyranose
- ModelSEED rxn47193: H2O + Gluconapin = D-Glucose + H+ + 3-butenyl-thiohydroximate-O-sulfate
